Assembly of the interferon (IFN)G receptor (IFNGR) and activation of Janus kinase (JAK)-signal transducers and activators of transcription (STAT) signaling
Interferon γ and Its Important Roles in Promoting and Inhibiting Spontaneous and Therapeutic Cancer Immunity. Elise Alspach, et al. Cold Spring Harb Perspect Biol. 2019 Mar;11(3):a028480. PMC6396335, F1

Assembly of the interferon (IFN)-γ receptor (IFNGR) and activation of Janus kinase (JAK)-signal transducers and activators of transcription (STAT) signaling. Binding of IFN-γ to the IFNGR complex results in tight association of IFNGR1 and IFNGR2 and a reorientation of the intracellular domains of these subunits, thereby bringing their associated JAK1 and JAK2 proteins into close proximity to facilitate auto- and transphosphorylation and enzymatic activation. The activated JAK proteins then phosphorylate the intracellular domain of IFNGR1 on tyrosine 440 to create a binding site for STAT1. On JAK-mediated phosphorylation, STAT1 dissociates from its IFNGR1 tether, forms a homodimer via reciprocal interactions between the SH2 domain of one STAT1 molecule and the phosphorylated tyrosine-701 of the other, and translocates to the nucleus where it binds to γ-activated site (GAS) elements and promotes gene transcription. The multiple levels of JAK-STAT pathway negative regulation are indicated. SOCS, Suppressors of cytokine signaling; PIAS, protein inhibitor of activated STATs. (From ; adapted, with permission, from the authors.)

Possible Homo sapiens genes, matched automatically to the figure's text: JAK1, STAT1, SOCS1, PIAS1, IFNGR2, IFNGR1
